MNXR206423: reaction in the MetaNetX namespace

Reaction: 4 NADH + 4 acetyl-CoA + des-isoproylpropionic-acid-fluvastatin-CoA + NADP(+) + 2 H2O2 + 2 H2O = fluvastatin-CoA form + 4 CoA + 2 O2 + NADPH + 4 NAD(+)
Not balanced or not checked.
Compounds:
- NADH (MNXM10; chebi:57945), C21H27N7O14P2, charge -2, SMILES NC(=O)C1=CN([C@@H]2O[C@H](COP(=O)([O-])OP(=O)([O-])OC[C@H]3O[C@@H](N4C=NC5=C4N=CN=C5N)[C@H](O)[C@@H]3O)[C@@H](O)[C@H]2O)C=CC1
- acetyl-CoA (MNXM1104266; chebi:57288), C23H34N7O17P3S, charge -4, SMILES CC(=O)SCCNC(=O)CCNC(=O)[C@H](O)C(C)(C)COP(=O)([O-])OP(=O)([O-])OC[C@H]1O[C@@H](N2C=NC3=C2N=CN=C3N)[C@H](O)[C@@H]1OP(=O)([O-])[O-]
- des-isoproylpropionic-acid-fluvastatin-CoA (MNXM1582993; vmhM:profvscoa), C37H43FN8NaO17P3S, charge -4, SMILES CC(C)(OP(=O)(O)OP(=O)(O)OC1OC(N2C=NC3=C(N)N=CN=C32)C(O)C1OP(=O)([O-])[O-])C(O)C([O-])=NCCC([O-])=NCSCC(=O)CCCC1=C(C2=CC=C(F)C=C2)C2=CC=CC=C2N1.[H].[Na]
- NADP(+) (MNXM5; chebi:58349), C21H25N7O17P3, charge -3, SMILES NC(=O)C1=CC=C[N+]([C@@H]2O[C@H](COP(=O)([O-])OP(=O)([O-])OC[C@H]3O[C@@H](N4C=NC5=C4N=CN=C5N)[C@H](OP(=O)([O-])[O-])[C@@H]3O)[C@@H](O)[C@H]2O)=C1
- H2O2 (MNXM732620; chebi:16240), H2O2, charge 0, SMILES [H]OO[H]
- H2O (WATER; mnx:WATER), H2O, charge 0, SMILES [H]O[H]
- fluvastatin-CoA form (MNXM1582452; vmhM:fvscoa), C45H57FN8NaO19P3S, charge -4, SMILES CC(C)N1C2=CC=CC=C2C(C2=CC=C(F)C=C2)=C1/C=C/C(O)CC(O)CC(=O)SCCN=C([O-])CCN=C([O-])C(O)C(C)(C)COP(=O)(O)OP(=O)(O)OCC1OC(N2C=NC3=C(N)N=CN=C32)C(O)C1OP(=O)([O-])[O-].[H].[Na]
- CoA (MNXM727276; chebi:57287), C21H32N7O16P3S, charge -4, SMILES CC(C)(COP(=O)([O-])OP(=O)([O-])OC[C@H]1O[C@@H](N2C=NC3=C2N=CN=C3N)[C@H](O)[C@@H]1OP(=O)([O-])[O-])[C@@H](O)C(=O)NCCC(=O)NCCS
- O2 (MNXM735438; chebi:15379), O2, charge 0, SMILES O=O
- NADPH (MNXM738702; chebi:57783), C21H26N7O17P3, charge -4, SMILES NC(=O)C1=CN([C@@H]2O[C@H](COP(=O)([O-])OP(=O)([O-])OC[C@H]3O[C@@H](N4C=NC5=C4N=CN=C5N)[C@H](OP(=O)([O-])[O-])[C@@H]3O)[C@@H](O)[C@H]2O)C=CC1
- NAD(+) (MNXM8; chebi:57540), C21H26N7O14P2, charge -1, SMILES NC(=O)C1=CC=C[N+]([C@@H]2O[C@H](COP(=O)([O-])OP(=O)([O-])OC[C@H]3O[C@@H](N4C=NC5=C4N=CN=C5N)[C@H](O)[C@@H]3O)[C@@H](O)[C@H]2O)=C1

The same reaction in each source database:
- VMH PROFVSCOAhc: 4 Nicotinamide adenine dinucleotide + 4 Coenzyme A + 2 O2 + Nicotinamide adenine dinucleotide phosphate - reduced + fluvastatin-CoA form => 4 h + 4 Nicotinamide adenine dinucleotide - reduced + 4 Acetyl-CoA + 2 Hydrogen peroxide + 2 Water + Nicotinamide adenine dinucleotide phosphate + des-isoproylpropionic-acid-fluvastatin-CoA
